Reaction catalysed:
- (3S,5S)-carbapenam-3-caboxylate + (R)-pantetheine + S-adenosyl-L-methionine = (2R,3R,5R)-2-(S-pantetheinyl)-carbapenam-3-carboxylate + 5'-deoxyadenosine + L-methionine + H(+)
Rhea reactions: (3S,5S)-carbapenam-3-caboxylate + (R)-pantetheine + S-adenosyl-L-methionine = (2R,3R,5R)-2-(S-pantetheinyl)-carbapenam-3-carboxylate + 5'-deoxyadenosine + L-methionine + H(+) (RHEA:85515)
Cofactors recorded on its proteins: [4Fe-4S] cluster (1), cob(II)alamin (1)
Pathways recorded on its proteins:
- Antibiotic biosynthesis (1)

Swiss-Prot proteins (1 in 1 organisms):
- Streptantibioticus cattleyicolor (strain ATCC 35852 / DSM 46488 / JCM 4925 / NBRC 14057 / NRRL 8057) (Streptomyces cattleya): thnL (Q83XP2)

This is EC 4.4.1.44, 2-(S-pantetheinyl)-carbapenam-3-carboxylate synthase.
Class: Lyases (EC 4.-.-.-) > Carbon-sulfur lyases (EC 4.4.-.-) > Carbon-sulfur lyases (EC 4.4.1.-)
Comments:
- The enzyme uses radical SAM (AdoMet) chemistry to catalyze thioether bond formation between pantetheine and C-2 of the carbapenam precursor (3S,5S)-carbapenam-3-carboxylate, leading to formation of complex carbapenems.
- Contains a bound [4Fe-4S] cluster and hydroxocobalamin.
